# RGS10
Type: protein
Organism: Homo sapiens
Identifier: O43665
Protein name: Regulator of G protein signaling 10

Curated causal relations that act on it:
1. PRKACA (cAMP-dependent protein kinase catalytic subunit alpha) down-regulates the activity of RGS10 by phosphorylation at Ser176 (QTAAKRAsRIYNT).
  Evidence (PMID 11443111; Homo sapiens): We report in this study the acute functional regulation of rgs10 thru the specific and inducible phosphorylation of rgs10 protein at serine 168 by camp-dependent kinase a. This phosphorylation nullifies the rgs10 activity at the plasma membrane, which controls the g protein-dependent activation of the inwardly rectifying potassium channel.